# (Gal)1 (GalNAc)2 (Neu5Ac)2
KEGG glycan G01049

## Properties
* Mass: 1169.1
* Composition: (Gal)1 (GalNAc)2 (Neu5Ac)2

## Classification
* Glycan epitopes [br08111.html]

## Cross-references
* CCSD
* :
* 949
* 950
* 951
* 11778
* 15800
* 24081
* 43970
* GlyTouCan:
* G07293JT
* JCGGDB:
* JCGG-STR008475

## References
* Blanchard D et al. Primary structure of the oligosaccharide determinant of blood group Cad specificity. J Biol Chem 258:7691-5 (1983) PMID:6190803
